mitochondrial tRNA modification (GO:0070900 ) serine
Organism: Schizosaccharomyces pombe, Schizosaccharomyces pombe 972h-
Type: Gene Ontology causal activity model

Steps, upstream to downstream:
1. ATP:3'-cytidine-cytidine-tRNA adenylyltransferase activity, enabled by cca2 [biological aspect of ancestor, direct assay: GO_REF:0000033, PMID 30528393]
   occurs in: mitochondrial matrix [GO_REF:0000111]
   part of: mitochondrial tRNA 3'-end processing [GO_REF:0000033, PMID 30528393]
   provides input for step 4 (slm3 tRNA-uridine 2-sulfurtransferase activity) [biological aspect of ancestor, direct assay: GO_REF:0000033, PMID 30528393]; step 9 (tit1 tRNA dimethylallyltransferase activity) [biological aspect of ancestor, direct assay: GO_REF:0000033, PMID 30528393]
2. GTPase activity, enabled by mss1 [evidence: GO_REF:0000002]
   occurs in: mitochondrial matrix [GO_REF:0000111]
   part of: mitochondrial tRNA wobble uridine modification [GO_REF:0000024]
   directly positively regulates (+) step 5 (ips1 tRNA 5-taurinomethyluridine synthase activity)
3. cysteine desulfurase activity, enabled by nfs1 [biological aspect of ancestor, sequence orthology: GO_REF:0000024, GO_REF:0000033]
   occurs in: mitochondrial matrix [GO_REF:0000024]
   part of: mitochondrial tRNA wobble position uridine thiolation [GO_REF:0000111]
   provides input for step 4 (slm3 tRNA-uridine 2-sulfurtransferase activity) [biological aspect of ancestor, sequence orthology: GO_REF:0000024, GO_REF:0000033]
4. tRNA-uridine 2-sulfurtransferase activity, enabled by slm3 [sequence orthology: GO_REF:0000051]
   occurs in: mitochondrial matrix [GO_REF:0000111]
   part of: mitochondrial tRNA wobble position uridine thiolation [GO_REF:0000024]
   provides input for step 5 (ips1 tRNA 5-taurinomethyluridine synthase activity) [sequence orthology: GO_REF:0000051]
5. tRNA 5-taurinomethyluridine synthase activity, enabled by ips1 [sequence orthology: GO_REF:0000024]
   occurs in: mitochondrial matrix [GO_REF:0000036]
   part of: mitochondrial tRNA wobble uridine modification [GO_REF:0000033]
   is constitutively upstream of ACA codon-amino acid adaptor activity; step 6 (dia4 serine-tRNA ligase activity) [no data found: GO_REF:0000003]
6. serine-tRNA ligase activity, enabled by dia4 [biological aspect of ancestor: GO_REF:0000033]
   input: L-serine zwitterion (located in mitochondrial matrix); SPMITTRNASER.02
   occurs in: mitochondrial matrix [GO_REF:0000111]
   part of: tRNA aminoacylation for mitochondrial protein translation [GO_REF:0000024]
   provides input for step 11 (tuf1 protein-macromolecule adaptor activity) [biological aspect of ancestor: GO_REF:0000033]
7. isopentenyl-diphosphate delta-isomerase activity, enabled by idi1 [direct assay: PMID 7744766]
   occurs in: cytosol [PMID 16823372]
   output: prenyl diphosphate(3-) (located in cytosol) [GO_REF:0000033, PMID 7744766]
   part of: dimethylallyl diphosphate biosynthetic process [GO_REF:0000111]
8. transmembrane transporter activity, enabled by protein
   prenyl diphosphate(3-) (located in cytosol) => prenyl diphosphate(3-) (located in mitochondrial matrix)
9. tRNA dimethylallyltransferase activity, enabled by tit1 [biological aspect of ancestor: GO_REF:0000033]
   input: prenyl diphosphate(3-) (located in mitochondrial matrix) [GO_REF:0000033]
   occurs in: mitochondrial matrix [GO_REF:0000111]
   part of: tRNA modification [GO_REF:0000033]
   is constitutively upstream of step 10 (dia4 serine-tRNA ligase activity) [biological aspect of ancestor: GO_REF:0000033]
10. serine-tRNA ligase activity, enabled by dia4 [biological aspect of ancestor: GO_REF:0000033]
   input: L-serine zwitterion (located in mitochondrial matrix) [GO_REF:0000033]; SPMITTRNASER.01
   occurs in: mitochondrial matrix [GO_REF:0000111]
   part of: tRNA aminoacylation for mitochondrial protein translation [GO_REF:0000033]
   provides input for step 11 (tuf1 protein-macromolecule adaptor activity) [biological aspect of ancestor: GO_REF:0000033]
11. protein-macromolecule adaptor activity, enabled by tuf1 [author statement supported by traceable reference: PMID 28132884]
   input: alpha-aminoacyl-tRNA; mitochondrial small ribosomal subunit
   occurs in: mitochondrial matrix [GO_REF:0000024]
   part of: mitochondrial translational elongation [GO_REF:0000033, PMID 15695360]

Gene products: SPMITTRNASER.01, SPMITTRNASER.02, cca2, dia4, idi1, ips1, mss1, nfs1, slm3, tit1, tuf1